Reaction: a reduced two electron carrier (MNXM36) + NADP(+) (MNXM5) = NADPH (MNXM738702) + Acceptor (MNXM8975)
Not balanced or not checked.

The same reaction in each source database:
- MetaCyc: an oxidized electron carrier + NADPH + H+ <=> a reduced two electron carrier + NADP+
- ModelSEED: NADPH + H+ + Acceptor = NADP + Donor-H2
- ModelSEED: NADPH + Acceptor = NADP + Donor-H2

Names: NADPH2 diaphorase; NADPH dehydrogenase; NADPH diaphorase; NADPH-DEHYDROGENASE-RXN.c; NADPH-dehydrogenase; NADPH-diaphorase; NADPH2 dehydrogenase; NADPH2-dehydrogenase; NADPH:(acceptor) oxidoreductase; NADPH:acceptor oxidoreductase; OYE; TPNH dehydrogenase; TPNH-diaphorase; diaphorase; dihydronicotinamide adenine dinucleotide phosphate dehydrogenase; old yellow enzyme; reduced nicotinamide adenine dinucleotide phosphate dehydrogenase; triphosphopyridine diaphorase; triphosphopyridine nucleotide diaphorase; NADPH-DEHYDROGENASE-RXN.m
EC numbers: 1.6.99.1 (NADPH dehydrogenase)
Source identifiers: MetaCyc NADPH-DEHYDROGENASE-RXN, ModelSEED rxn20268, ModelSEED rxn28024
MetaNetX MNXR116083
